7-chloro-3-(1-hydroxy-2-propyl)amino-4H-1,2,4-benzothiadiazine 1,1-dioxide
Rattus norvegicus, Comparative Toxicogenomics Database, MeSH C570534

7-chloro-3-(1-hydroxy-2-propyl)amino-4H-1,2,4-benzothiadiazine 1,1-dioxide analog affects the secretion of protein:
- Ins1 (PMID 22077416)

Interactions in context:
- 7-chloro-3-(1-hydroxy-2-propyl)amino-4H-1,2,4-benzothiadiazine 1,1-dioxide analog affects the activity of [ABCC8 protein binds to KCNJ11 protein] (PMID 22077416)
